Curated chemical-gene interactions, Comparative Toxicogenomics Database
Organism: Homo sapiens

The compound results in increased expression of mRNA:
- CYP11A1, CYP11B2, CYP17A1, CYP19A1, CYP21A2, HMGCR, HSD17B1, HSD3B2 (PMID 17447562)

The compound results in decreased expression of mRNA:
- HMGCR (PMID 17447562)

The compound results in decreased activity of protein:
- TGFB1 (PMID 28230093)

The compound binds to protein:
- TTR (PMID 10869457)

Interactions in context:
- the compound inhibits the reaction [TGFB1 protein results in decreased expression of CDH1 protein] (PMID 28230093)
- the compound inhibits the reaction [TGFB1 protein results in increased expression of CDH2 protein] (PMID 28230093)
- the compound inhibits the reaction [TGFB1 protein results in increased expression of FN1 protein] (PMID 28230093)
- methyl-beta-cyclodextrin inhibits the reaction [the compound inhibits the reaction [TGFB1 protein results in increased expression of SERPINE1 mRNA]] (PMID 28230093)
- the compound inhibits the reaction [TGFB1 protein results in increased expression of SERPINE1 mRNA] (PMID 28230093)
- the compound inhibits the reaction [TGFB1 protein results in increased expression of SERPINE1 protein] (PMID 28230093)
- methyl-beta-cyclodextrin inhibits the reaction [the compound inhibits the reaction [TGFB1 protein results in increased phosphorylation of SMAD2 protein]] (PMID 28230093)
- the compound inhibits the reaction [TGFB1 protein results in increased phosphorylation of SMAD2 protein] (PMID 28230093)
- the compound inhibits the reaction [TGFB1 protein results in increased expression of VIM protein] (PMID 28230093)
- the compound inhibits the reaction [Triiodothyronine binds to THRB protein] (PMID 29409039)
- the compound inhibits the reaction [Thyroxine binds to TTR protein] (PMID 31077750)

Effects on cell and tissue processes:
- the compound results in increased cellular metabolic process, in A549 Cells (PMID 28230093)
- the compound inhibits the reaction [TGFB1 protein results in increased wound healing, spreading of cells], in A549 Cells (PMID 28230093)
- the compound results in decreased wound healing, spreading of cells, in A549 Cells (PMID 28230093)

Compound: pentabromophenol (MeSH C098189)
